A human disease entry

Genes
  (VERBRAS1) QRICH1 (glutamine rich 1)
  (VERBRAS2) SEPHS1 (selenophosphate synthetase 1)

Name of this disease: Ververi-Brady syndrome
KEGG disease H02363
Category: Congenital malformation

Ververi-Brady syndrome (VERBRAS) is characterized by mild developmental delay, mildly impaired intellectual development and speech delay, and mild dysmorphic facial features. It has been suggested that mutations in QRICH1 cause VERBRAS.

Classification
  Human diseases in ICD-11 classification > 20 Developmental anomalies > LD90  Conditions with disorders of intellectual development as a relevant clinical feature

Cross-references
  ICD-11: LD90.Y
  MeSH: D065886
  OMIM: 617982 621325

References
  Ververi A et al. Phenotypic spectrum associated with de novo mutations in QRICH1 gene. Clin Genet 93:286-292 (2018) PMID:28692176 [VERBRAS1]
  Mullegama SV et al. De novo missense variants in exon 9 of SEPHS1 cause a neurodevelopmental condition with developmental delay, poor growth, hypotonia, and dysmorphic  features. Am J Hum Genet 111:778-790 (2024) PMID:38531365 [VERBRAS2]
